MNXR159942: Very long O-antigen consisting of 100 repeat units group O:41 to lipopolysaccharide ligase

Reaction: Extracellular lipopolysaccharide group O:41 with very long O antigen (MNXM1092128) + undecaprenyl diphosphate (MNXM1364680) = Periplasmic lipopolysaccharide group O:41 with a short O antigen polysaccharide (MNXM1092336) + Core oligosaccharide lipid A (MNXM47647)
Not balanced or not checked.
Compounds:
- Extracellular lipopolysaccharide group O:41 with very long O antigen (MNXM1092128; biggM:LPS41_VL)
- undecaprenyl diphosphate (MNXM1364680; chebi:53042), C55H92O7P2, charge 0, SMILES CC(C)=CCCC(C)=CCCC(C)=CCCC(C)=CCCC(C)=CCCC(C)=CCCC(C)=CCCC(C)=CCCC(C)=CCCC(C)=CCCC(C)=CCOP(=O)(O)OP(=O)(O)O
- Periplasmic lipopolysaccharide group O:41 with a short O antigen polysaccharide (MNXM1092336; biggM:OA41_VL)
- Core oligosaccharide lipid A (MNXM47647; biggM:colipa), C176H307N2O100P4, charge -7, SMILES CCCCCCCCCCCCCC(=O)OC(CCCCCCCCCCC)CC(=O)OC1C(NC(=O)CC(CCCCCCCCCCC)OC(=O)CCCCCCCCCCC)C(OCC2OC(OP(=O)([O-])O)C(NC(=O)CC(O)CCCCCCCCCCC)C(OC(=O)CC(O)CCCCCCCCCCC)C2O)OC(COC2(C(=O)[O-])CC(OC3(C(=O)[O-])CC(OC4(C(=O)[O-])CC(O)C(O)C(C(O)CO)O4)C(OC4OC(C)C(O)C(O)C4O)C(C(O)CO)O3)C(OC3OC(C(O)CO)C(OP(=O)([O-])O)C(OC4OC(C(O)COC5OC(C(O)CO)C(O)C(O)C5O)C(OP(=O)([O-])O)C(OC5OC(COC6OC(CO)C(O)C(O)C6O)C(O)C(OC6OC(CO)C(O)C(O)C6OC6OC(COC7OC(C(O)CO)C(O)C(O)C7O)C(O)C(O)C6O)C5O)C4O)C3O)C(C(O)CO)O2)C1OP(=O)([O-])O

The same reaction in each source database:
- BiGG OA41LVL (Very long O-antigen consisting of 100 repeat units group O:41 to lipopolysaccharide ligase): H+ + Undecaprenyl diphosphate + Extracellular lipopolysaccharide group O:41 with very long O antigen = Core oligosaccharide lipid A + Periplasmic lipopolysaccharide group O:41 with a short O antigen polysaccharide
